Possible Homo sapiens genes, matched automatically to the figure's text: IGFBP3, IGF1, IGF1R, MDM2, PTEN

Caption: . Overview of the p53 and p53-related IGF-1 signaling pathway regulators through which exercise may impact for cancer prevention.
Paper: Exercise Activates p53 and Negatively Regulates IGF-1 Pathway in Epidermis within a Skin Cancer Model. Miao Yu, et al. PLoS One. 2016;11(8):e0160939. PMC4979999, F6
Pathway figure: Exercise Activates p53 and Negatively Regulates IGF-1 Pathway in Epidermis within a Skin Cancer Model
